Pathway figure: Possible model to explain the involvement of AATF in mTOR pathway
Paper: AATF: A new actor in the complex world of mTOR. Maurizio Fanciulli. Mol Cell Oncol. 2016 Jan;3(1):e1040946. PMC4845199, F1
Possible Homo sapiens genes, matched automatically to the figure's text: AATF, DEPTOR, DDIT4, AKT1

Caption: A possible model to explain the involvement of AATF in mTOR pathway. In response to cellular stress, antiapoptotic transcription factor (AATF) is activated and recruited onto DDIT4 and Deptor promoters, inducing their expression. This results in a simultaneous decrease in mTORC1 activity and increase in mTORC2 activity, allowing induction of autophagy and survival.
